Text mining of the figure suggests these Homo sapiens genes: RAB17, ATG5, ATG7

Caption: Efferosome Maturation Pathways. Efferocytosis can occur through the canonical endo-lysosomal maturation pathway (left) in which the GTPases Rab5 and Rab7 mediate the sequential fusion of early endosomes (EE), late endosomes (LE), and lysosomes (LY) with the maturing efferosome. Unlike phagocytosis, this efferosome maturation pathway also involves Rab17 which directs the degraded contents from the efferosome to the recycling endosome from where they may be exocytosed, thereby avoiding the delivery of these materials to antigen loading compartments. In addition to the canonical pathway, some efferosomes may mature through an LC3-mediated, autophagy-like pathway (right). In this pathway, the efferosome recruits the protein LC3 which then mediates a rapid degradation of the efferosome in a fashion which suppresses antigen presentation. Similar to LC3-associated phagocytosis, the recruitment of the autophagy-related proteins ATG5 and ATG7, as well as Rubicon to the nascent efferosome appear to be important for efferocytosis through this pathway. The activity of ATG5 and ATG7 are inhibited by Rab35a, which is activated downstream of TLR signaling. Figure produced using BioRender.
Paper: Cellular Responses to the Efferocytosis of Apoptotic Cells. Charles Yin, et al. Front Immunol. 2021;12:631714. PMC8093429, F1
Pathway figure: Cellular Responses to the Efferocytosis of Apoptotic Cells
